Candidate Homo sapiens genes, from OCR of the figure and alias matching: TIGAR, CPT1C, SCO2

Caption: The AMPK–p53 pathway in metabolic adaptation. Activation of the tumor suppressor p53 by AMPK promotes physiological adaptation to metabolic stress by multiple mechanisms. AMPK-dependent p53 activation negatively regulates cell cycle progression via the cyclin-dependent kinase (cdk) inhibitor p21. Impairment of glycolytic flux by TIGAR, combined with increased activation of β-oxidation and electron transport through expression of carnitine palmitoyltransferase Ic (Cpt1c) and SCO2, respectively, results in a p53-dependent metabolic shift toward OXPHOS. Transcriptional regulation of DRAM by p53 induces autophagy, the products of which can also fuel OXPHOS.
Paper: Tumor suppressors and cell metabolism: a recipe for cancer growth. Russell G. Jones, et al. Genes Dev. 2009 Mar 1;23(5):537-548. PMC2763495, F4
Pathway figure: AMPK–p53 pathway in metabolic adaptation
